MNXR147652: coenzyme A:oxidized-glutathione oxidoreductase

Reaction: sulfate (MNXM58) + L-cystine (MNXM927) = S-sulfo-L-cysteine (MNXM732924) + L-cysteine (MNXM738068)
Not balanced or not checked.
Compounds:
- sulfate (MNXM58; chebi:16189), O4S, charge -2, SMILES O=S(=O)([O-])[O-]
- L-cystine (MNXM927; chebi:35491), C6H12N2O4S2, charge 0, SMILES [NH3+][C@@H](CSSC[C@H]([NH3+])C(=O)[O-])C(=O)[O-]
- S-sulfo-L-cysteine (MNXM732924; chebi:62225), C3H6NO5S2, charge -1, SMILES [NH3+][C@@H](CSS(=O)(=O)[O-])C(=O)[O-]
- L-cysteine (MNXM738068; chebi:35235), C3H7NO2S, charge 0, SMILES [NH3+][C@@H](CS)C(=O)[O-]
EC numbers: 1.8.4.3 (glutathione--CoA-glutathione transhydrogenase)

The same reaction in each source database:
- KEGG R02409 (coenzyme A:oxidized-glutathione oxidoreductase): L-Cystine + Sulfate <=> S-Sulfo-L-cysteine + L-Cysteine
- ModelSEED rxn39341 (Coenzyme A:oxidized-glutathione oxidoreductase): Sulfate + L-Cystine = L-Cysteine + L-Selenocysteine
